Histone-lysine N-methyltransferase NSD2 (gene WHSC1, UniProt O96028, HMDBP09022, locus 4p16.3); also called Multiple myeloma SET domain-containing protein, Nuclear SET domain-containing protein 2, Protein trithorax-5, Wolf-Hirschhorn syndrome candidate 1 protein, MMSET, NSD2, WHSC1

Organism: Homo sapiens
EC: 2.1.1.357
Location: Isoform 4:Cytoplasm
General function: Involved in histone-lysine N-methyltransferase activity
Specific function: Histone methyltransferase with histone H3 'Lys-27' (H3K27me) methyltransferase activity. Isoform RE-IIBP may act as a transcription regulator that binds DNA and suppresses IL5 transcription through HDAC recruitment.
Domains: PHD (PF00628), SET (PF00856), PWWP (PF00855), HMG_box (PF00505)

Reactions
S-Adenosylmethionine + L-lysine-[histone] = S-Adenosylhomocysteine + N(6)-methyl-L-lysine-[histone] (experimental data)
Protein lysine + S-Adenosylmethionine = Protein N6-methyl-L-lysine + S-Adenosylhomocysteine (experimental data; R03875)
S-Adenosylmethionine + Protein N6-methyl-L-lysine = S-Adenosylhomocysteine + Protein N6,N6-dimethyl-L-lysine (experimental data; R04866)
S-Adenosylmethionine + Protein N6,N6-dimethyl-L-lysine = S-Adenosylhomocysteine + Protein N6,N6,N6-trimethyl-L-lysine (experimental data; R04867)

Associated metabolites
S-Adenosylmethionine; L-Lysine; S-Adenosylhomocysteine

Pathways
Lysine degradation (map00310); Transcriptional misregulation in cancer (map05202)

Gene Ontology
Biological process: membranous septum morphogenesis; atrial septum secundum morphogenesis; atrial septum primum morphogenesis; anatomical structure morphogenesis; bone development; negative regulation of transcription from RNA polymerase II promoter; transcription, DNA-dependent
Cellular component: cytoplasm; nuclear membrane; chromosome; nucleolus
Component: organelle; nucleus; intracellular membrane-bounded organelle; membrane-bounded organelle
Function: cation binding; transferase activity, transferring one-carbon groups; metal ion binding; binding; catalytic activity; transition metal ion binding; zinc ion binding; transferase activity; protein binding; nucleic acid binding; dna binding; ion binding; histone-lysine n-methyltransferase activity; protein-lysine n-methyltransferase activity; protein methyltransferase activity; methyltransferase activity
Molecular function: chromatin binding; zinc ion binding; DNA binding; histone-lysine N-methyltransferase activity; metal ion binding

References
PMID 14702039, PMID 15815621, PMID 15489334, PMID 19608861, PMID 18669648, PMID 19690332, PMID 17081983, PMID 19413330, PMID 17525332, PMID 19007248, PMID 10470851, PMID 9787135, PMID 9618163, PMID 11152655, PMID 15677557, PMID 10945609, PMID 11337357, PMID 12433679, PMID 15257719, PMID 16115125, PMID 16197452, PMID 15734578